Category: Hyperkinesia, Generalized
Organism: Homo sapiens
Source: DisGeNet, disease

Members (32):
ADCY1, ADCY8, ADORA2A, BCHE, CALCA, CCK, CNTNAP2, CRHR1, DISC1, DRD1, DRD2, DRD3, FOS, GABBR1, GCG, GIT1, GRIA1, GRIA2, HTR2A, HTR2C, IL2, MAP6, NGF, NPPC, NPS, NPY, NTRK2, NTS, OXT, SLC6A3, SNCG, TH